Pathway: dUMP biosynthesis
Organism: Syntrophomonas wolfei subsp. wolfei (strain DSM 2245B / Goettingen)

Class: Pyrimidine metabolism

Sub-pathway: dUMP from dCTP (dUTP route)
Step 2 of 2: Deoxyuridine 5'-triphosphate nucleotidohydrolase, gene dut (Swol_0911), UniProt Q0AYH7, EC 3.6.1.23
  dUTP + H2O = dUMP + diphosphate + H(+) [RHEA:10248]
  Cofactors: Mg(2+)
  Function: This enzyme is involved in nucleotide metabolism: it produces dUMP, the immediate precursor of thymidine nucleotides and it decreases the intracellular concentration of dUTP so that uracil cannot be incorporated into DNA.
  Evidence for the pathway: by sequence model
